Organism: Homo sapiens

Receptors in cell-cell communication lists:
CNR1 (Cannabinoid receptor 1): listed by MetaLinksDB; metabolite binding; score 258

Ligand: Docosahexaenoyl Ethanolamide